Reaction: cyanurate (MNXM1100781) + H2O (WATER) = CO2 (MNXM13) + biuret (MNXM1545)
Mass and charge balanced.

The same reaction in each source database:
- Rhea: cyanurate + H2O = biuret + CO2
- ModelSEED: H2O + Cyanuric acid = CO2 + Biuret

Names: cyanuric acid amidohydrolase; AtzD; R07305
EC numbers: 3.5.2.15 (cyanuric acid amidohydrolase)
Source identifiers: Rhea 14641, ModelSEED rxn05057
MetaNetX MNXR110977
